Kinetics of the Reverse Mode of the Na+/Glucose Cotransporter (CellML model, repository atalagk/CP-openEHR)

Publication: PMID 16007500

This CellML model is in the process of being curated, the units are consistent and the model runs in COR and PCEnv. This model does not yet recreate all the published results.
Abstract: This study investigates the reverse mode of the Na/glucose cotransporter (SGLT1). In giant excised inside-out membrane patches from Xenopus laevis oocytes expressing rabbit SGLT1, application of a-methyl-D-glucopyranoside (aMDG) to the cytoplasmic solution induced an outward current from cytosolic to external membrane surface. The outward current was Na- and sugar-dependent, and was blocked by phlorizin, a specific inhibitor of SGLT1. The current-voltage relationship saturated at positive membrane voltages (30-50 mV), and approached zero at -150 mV. The half-maximal concentration for aMDG-evoked outward current (K_0.5_aMDG) was 35 mM (at 0 mV). In comparison, K_0.5_aMDG for forward sugar transport was 0.15 mM (at 0 mV). K_0.5_Na was similar for forward and reverse transport (~ 35mM at 0 mV). Specificity of SGLT1 for reverse transport was: aMDG (1.0) > D-galactose (0.84) > 3-O-methyl-glucose (0.55) > D-glucose (0.38), whereas for forward transport, specificity was: aMDG ~ D-glucose ~ D-galactose > 3-O-methylglucose. Thus there is an asymmetry in sugar kinetics and specificity between forward and reverse modes. Computer simulations showed that a 6-state kinetic model for SGLT1 can account for Na/sugar cotransport and its voltage dependence in both the forward and reverse modes at saturating sodium concentrations. Our data indicate that under physiological conditions, the transporter is poised to accumulate sugar efficiently in the enterocyte.
The original paper reference is cited below:
Kinetics of the Reverse Mode of the Na+/Glucose Cotransporter, S.Eskandari, E.M. Wright and D.D.F. Loo, 2005, Journal of Membrane Biology , 204, 23-32. PubMed ID: 16007500

Component parameters
  values: k0_12 = 80000 per M2 per second, k0_21 = 500 per second, k0_23 = 100000 per M per second, k0_32 = 20 per second, k0_34 = 50 per second, k0_43 = 50 per second, k0_45 = 800 per second, k0_54 = 12190 per M per second, k0_25 = 0.3 per second, k0_52 = 0.00091 per second, k0_56 = 10 per second, k0_65_f = 50 per M2 per second, k0_61_f = 5 per second, k0_16_f = 35 per second, k0_65_r = 4500 per M2 per second, k0_61_r = 3 per second, k0_16_r = 350 per second, delta = 0.7, alpha_pp = 0, N_C = 3e+06, N_Avo = 6.022e+23 per mol, area = 1e+06 um2, n = 2, z_c = -2, z_Na = 1, F = 96485.3 C per mol, R = 8.314 J per K per mol, T = 310 kelvin
  k0_65 = {k0_65_r if Na_o < 0.1; otherwise k0_65_f}
  k0_61 = {k0_61_r if Na_o < 0.1; otherwise k0_61_f}
  k0_16 = {k0_16_r if Na_o < 0.1; otherwise k0_16_f}
  alpha_p = 1 - delta - alpha_pp
  C_T = 1000000 * N_C / N_Avo
  mu = F * V / (R * T)
Component ion_concentrations
  values: V = -0.15 volt, Na_i = 0.5 M, Na_o = 0.01 M, glucose_i = 0.1 M, glucose_o = 0 M
  d(V)/dtime = 0.2
Component rate_constants
  ks_12 = k0_12 * exp((-n) * alpha_p * mu / 2)
  k_12 = ks_12 * Na_o^n
  k_21 = k0_21 * exp(n * z_Na * alpha_p * mu / 2)
  k_23 = k0_23 * glucose_o
  k_32 = k0_32
  k_34 = k0_34 * exp((-(z_c + n)) * delta * mu / 2)
  k_43 = k0_43 * exp((z_c + n) * delta * mu / 2)
  k_45 = k0_45
  k_54 = k0_54_temp * glucose_i
  k_25 = k0_25 * exp((-(z_c + n)) * delta * mu / 2)
  k_52_temp = k0_52 * exp((z_c + n) * delta * mu / 2)
  k_56 = k0_56 * exp((-n) * z_Na * alpha_pp * mu / 2)
  k_65 = k0_65 * Na_i^n * exp(n * z_Na * alpha_pp * mu / 2)
  k_61 = k0_61 * exp(z_c * delta * mu / 2)
  k_16 = k0_16 * exp((-z_c) * delta * mu / 2)
  k_52 = k0_12 * k_25 * k0_56 * k0_61 / (k0_21 * k0_16 * k0_65)
  k0_54_temp = k0_23 * k_34 * k_45 * k_52 / (k_43 * k_32 * k_25)
Component kinetic_equations
  values: C_1 = 0 umol, C_2 = 0 umol, C_3 = 0 umol, C_4 = 0 umol, C_5 = 0 umol, C_6_temp = 0 umol
  d(C_1)/dtime = k_21 * C_2 + k_61 * C_6 - (k_12 + k_16) * C_1
  d(C_2)/dtime = k_12 * C_1 + k_32 * C_3 + k_52 * C_5 - (k_21 + k_23 + k_25) * C_2
  d(C_3)/dtime = k_23 * C_2 + k_43 * C_4 - (k_32 + k_34) * C_3
  d(C_4)/dtime = k_34 * C_3 + k_54 * C_5 - (k_45 + k_43) * C_4
  d(C_5)/dtime = k_45 * C_4 + k_65 * C_6 + k_25 * C_2 - (k_54 + k_52 + k_56) * C_5
  d(C_6_temp)/dtime = k_16 * C_1 + k_56 * C_5 - (k_61 + k_65) * C_6_temp
  C_6 = C_T - (C_1 + C_2 + C_3 + C_4 + C_5)
Component king_altman_states
  C1_sum = k_21 * k_32 * k_43 * k_54 * k_65 + k_21 * k_34 * k_45 * k_52 * k_65 + k_21 * k_32 * k_45 * k_52 * k_65 + k_21 * k_32 * k_43 * k_52 * k_65 + k_25 * k_34 * k_45 * k_56 * k_61 + k_23 * k_34 * k_45 * k_56 * k_61 + k_21 * k_34 * k_45 * k_56 * k_61 + k_25 * k_32 * k_45 * k_56 * k_61 + k_21 * k_32 * k_45 * k_56 * k_61 + k_25 * k_32 * k_43 * k_56 * k_61 + k_21 * k_32 * k_43 * k_56 * k_61 + k_21 * k_32 * k_43 * k_54 * k_61 + k_21 * k_34 * k_45 * k_52 * k_61 + k_21 * k_32 * k_45 * k_52 * k_61 + k_21 * k_32 * k_43 * k_52 * k_61
  C2_sum = k_16 * k_32 * k_43 * k_54 * k_65 + k_12 * k_32 * k_43 * k_54 * k_65 + k_16 * k_34 * k_45 * k_52 * k_65 + k_12 * k_34 * k_45 * k_52 * k_65 + k_16 * k_32 * k_45 * k_52 * k_65 + k_12 * k_32 * k_45 * k_52 * k_65 + k_16 * k_32 * k_43 * k_52 * k_65 + k_12 * k_32 * k_43 * k_52 * k_65 + k_12 * k_34 * k_45 * k_56 * k_61 + k_12 * k_32 * k_45 * k_56 * k_61 + k_12 * k_32 * k_43 * k_56 * k_61 + k_12 * k_32 * k_43 * k_54 * k_61 + k_12 * k_34 * k_45 * k_52 * k_61 + k_12 * k_32 * k_45 * k_52 * k_61 + k_12 * k_32 * k_43 * k_52 * k_61
  C3_sum = k_16 * k_25 * k_43 * k_54 * k_65 + k_12 * k_25 * k_43 * k_54 * k_65 + k_16 * k_23 * k_43 * k_54 * k_65 + k_12 * k_23 * k_43 * k_54 * k_65 + k_16 * k_21 * k_43 * k_54 * k_65 + k_16 * k_23 * k_45 * k_52 * k_65 + k_12 * k_23 * k_45 * k_52 * k_65 + k_16 * k_23 * k_43 * k_52 * k_65 + k_12 * k_23 * k_43 * k_52 * k_65 + k_12 * k_23 * k_45 * k_56 * k_61 + k_12 * k_23 * k_43 * k_56 * k_61 + k_12 * k_25 * k_43 * k_54 * k_61 + k_12 * k_23 * k_43 * k_54 * k_61 + k_12 * k_23 * k_45 * k_52 * k_61 + k_12 * k_23 * k_43 * k_52 * k_61
  C4_sum = k_16 * k_25 * k_34 * k_54 * k_65 + k_12 * k_25 * k_34 * k_54 * k_65 + k_16 * k_23 * k_34 * k_54 * k_65 + k_12 * k_23 * k_34 * k_54 * k_65 + k_16 * k_21 * k_34 * k_54 * k_65 + k_16 * k_25 * k_32 * k_54 * k_65 + k_12 * k_25 * k_32 * k_54 * k_65 + k_16 * k_21 * k_32 * k_54 * k_65 + k_16 * k_23 * k_34 * k_52 * k_65 + k_12 * k_23 * k_34 * k_52 * k_65 + k_12 * k_23 * k_34 * k_56 * k_61 + k_12 * k_25 * k_34 * k_54 * k_61 + k_12 * k_23 * k_34 * k_54 * k_61 + k_12 * k_25 * k_32 * k_54 * k_61 + k_12 * k_23 * k_34 * k_52 * k_61
  C5_sum = k_16 * k_25 * k_34 * k_45 * k_65 + k_12 * k_25 * k_34 * k_45 * k_65 + k_16 * k_23 * k_34 * k_45 * k_65 + k_12 * k_23 * k_34 * k_45 * k_65 + k_16 * k_21 * k_34 * k_45 * k_65 + k_16 * k_25 * k_32 * k_45 * k_65 + k_12 * k_25 * k_32 * k_45 * k_65 + k_16 * k_21 * k_32 * k_45 * k_65 + k_16 * k_25 * k_32 * k_43 * k_65 + k_12 * k_25 * k_32 * k_43 * k_65 + k_16 * k_21 * k_32 * k_43 * k_65 + k_12 * k_25 * k_34 * k_45 * k_61 + k_12 * k_23 * k_34 * k_45 * k_61 + k_12 * k_25 * k_32 * k_45 * k_61 + k_12 * k_25 * k_32 * k_43 * k_61
  C6_sum = k_16 * k_25 * k_34 * k_45 * k_56 + k_12 * k_25 * k_34 * k_45 * k_56 + k_16 * k_23 * k_34 * k_45 * k_56 + k_12 * k_23 * k_34 * k_45 * k_56 + k_16 * k_21 * k_34 * k_45 * k_56 + k_16 * k_25 * k_32 * k_45 * k_56 + k_12 * k_25 * k_32 * k_45 * k_56 + k_16 * k_21 * k_32 * k_45 * k_56 + k_16 * k_25 * k_32 * k_43 * k_56 + k_12 * k_25 * k_32 * k_43 * k_56 + k_16 * k_21 * k_32 * k_43 * k_56 + k_16 * k_21 * k_32 * k_43 * k_54 + k_16 * k_21 * k_34 * k_45 * k_52 + k_16 * k_21 * k_32 * k_45 * k_52 + k_16 * k_21 * k_32 * k_43 * k_52
  C_sum = C1_sum + C2_sum + C3_sum + C4_sum + C5_sum + C6_sum
  C1 = C_T * C1_sum / C_sum
  C2 = C_T * C2_sum / C_sum
  C3 = C_T * C3_sum / C_sum
  C4 = C_T * C4_sum / C_sum
  C5 = C_T * C5_sum / C_sum
  C6 = C_T * C6_sum / C_sum
Component NBC_current
  I_NaGl_pSS = (-F) * (n * z_Na * alpha_p * (k_12 * C_1 - k_21 * C_2) + z_c * delta * (k_16 * C_1 - k_61 * C_6) + n * z_Na * alpha_pp * (k_56 * C_5 - k_65 * C_6))
  I_NaGl_SS = (-F) * (z_c * (k_16 * C1 - k_61 * C6) + (z_c + z_Na * n) * (k_25 * C2 - k_52 * C5) + (z_c + z_Na * n) * (k_34 * C3 - k_43 * C4))
Component phenomonological_constants
  lambda = ks_12 * k0_23 * k_43 * k_54 * k_65 + ks_12 * k0_23 * k_34 * k_54 * k_65 + ks_12 * k0_23 * k_45 * k_52 * k_65 + ks_12 * k0_23 * k_43 * k_52 * k_65 + ks_12 * k0_23 * k_34 * k_52 * k_65 + ks_12 * k0_23 * k_34 * k_45 * k_65 + ks_12 * k0_23 * k_45 * k_56 * k_61 + ks_12 * k0_23 * k_43 * k_56 * k_61 + ks_12 * k0_23 * k_34 * k_56 * k_61 + ks_12 * k0_23 * k_43 * k_54 * k_61 + ks_12 * k0_23 * k_34 * k_54 * k_61 + ks_12 * k0_23 * k_45 * k_52 * k_61 + ks_12 * k0_23 * k_43 * k_52 * k_61 + ks_12 * k0_23 * k_34 * k_52 * k_61 + ks_12 * k0_23 * k_34 * k_45 * k_61 + ks_12 * k0_23 * k_34 * k_45 * k_56
  chi = 1 / lambda * (ks_12 * k_32 * k_43 * k_54 * k_65 + ks_12 * k_25 * k_43 * k_54 * k_65 + ks_12 * k_25 * k_34 * k_54 * k_65 + ks_12 * k_25 * k_32 * k_54 * k_65 + ks_12 * k_34 * k_45 * k_52 * k_65 + ks_12 * k_32 * k_45 * k_52 * k_65 + ks_12 * k_32 * k_43 * k_52 * k_65 + ks_12 * k_25 * k_34 * k_45 * k_65 + ks_12 * k_25 * k_32 * k_45 * k_65 + ks_12 * k_25 * k_32 * k_43 * k_65 + ks_12 * k_34 * k_45 * k_56 * k_61 + ks_12 * k_32 * k_45 * k_56 * k_61 + ks_12 * k_32 * k_43 * k_56 * k_61 + ks_12 * k_32 * k_43 * k_54 * k_61 + ks_12 * k_25 * k_43 * k_54 * k_61 + ks_12 * k_25 * k_34 * k_54 * k_61 + ks_12 * k_25 * k_32 * k_54 * k_61 + ks_12 * k_34 * k_45 * k_52 * k_61 + ks_12 * k_32 * k_45 * k_52 * k_61 + ks_12 * k_32 * k_43 * k_52 * k_61 + ks_12 * k_25 * k_34 * k_45 * k_61 + ks_12 * k_25 * k_32 * k_45 * k_61 + ks_12 * k_25 * k_32 * k_43 * k_61 + ks_12 * k_25 * k_34 * k_45 * k_56 + ks_12 * k_25 * k_32 * k_45 * k_56 + ks_12 * k_25 * k_32 * k_43 * k_56)
  beta = 1 / lambda * (k0_23 * k_16 * k_43 * k_54 * k_65 + k0_23 * k_16 * k_34 * k_54 * k_65 + k0_23 * k_16 * k_45 * k_52 * k_65 + k0_23 * k_16 * k_43 * k_52 * k_65 + k0_23 * k_16 * k_34 * k_52 * k_65 + k0_23 * k_16 * k_34 * k_45 * k_65 + k0_23 * k_34 * k_45 * k_56 * k_61 + k0_23 * k_16 * k_34 * k_45 * k_56)
  alpha = 1 / lambda * (k_21 * k_32 * k_43 * k_54 * k_65 + k_16 * k_32 * k_43 * k_54 * k_65 + k_16 * k_25 * k_43 * k_54 * k_65 + k_16 * k_21 * k_43 * k_54 * k_65 + k_16 * k_25 * k_34 * k_54 * k_65 + k_16 * k_21 * k_34 * k_54 * k_65 + k_16 * k_25 * k_32 * k_54 * k_65 + k_16 * k_21 * k_32 * k_54 * k_65 + k_21 * k_34 * k_45 * k_52 * k_65 + k_16 * k_34 * k_45 * k_52 * k_65 + k_21 * k_32 * k_45 * k_52 * k_65 + k_16 * k_32 * k_45 * k_52 * k_65 + k_21 * k_32 * k_43 * k_52 * k_65 + k_16 * k_32 * k_43 * k_52 * k_65 + k_16 * k_25 * k_34 * k_45 * k_65 + k_16 * k_21 * k_34 * k_45 * k_65 + k_16 * k_25 * k_32 * k_45 * k_65 + k_16 * k_21 * k_32 * k_45 * k_65 + k_16 * k_25 * k_32 * k_43 * k_65 + k_16 * k_21 * k_32 * k_43 * k_65 + k_25 * k_34 * k_45 * k_56 * k_61 + k_21 * k_34 * k_45 * k_56 * k_61 + k_25 * k_32 * k_45 * k_56 * k_61 + k_21 * k_32 * k_45 * k_56 * k_61 + k_25 * k_32 * k_43 * k_56 * k_61 + k_21 * k_32 * k_43 * k_56 * k_61 + k_21 * k_32 * k_43 * k_54 * k_61 + k_21 * k_34 * k_45 * k_52 * k_61 + k_21 * k_32 * k_45 * k_52 * k_61 + k_21 * k_32 * k_43 * k_52 * k_61 + k_16 * k_25 * k_34 * k_45 * k_56 + k_16 * k_21 * k_34 * k_45 * k_56 + k_16 * k_25 * k_32 * k_45 * k_56 + k_16 * k_21 * k_32 * k_45 * k_56 + k_16 * k_25 * k_32 * k_43 * k_56 + k_16 * k_21 * k_32 * k_43 * k_56 + k_16 * k_21 * k_32 * k_43 * k_54 + k_16 * k_21 * k_34 * k_45 * k_52 + k_16 * k_21 * k_32 * k_45 * k_52 + k_16 * k_21 * k_32 * k_43 * k_52)
  gamma = 1 / lambda * (k_16 * k_21 * k_32 * k_43 * k_54 * k_65 + k_16 * k_21 * k_34 * k_45 * k_52 * k_65 + k_16 * k_21 * k_32 * k_45 * k_52 * k_65 + k_16 * k_21 * k_32 * k_43 * k_52 * k_65)
  phi = 1 / lambda * ((-ks_12) * k_25 * k_34 * k_45 * k_56 * k_61 - ks_12 * k_25 * k_32 * k_45 * k_56 * k_61 - ks_12 * k_25 * k_32 * k_43 * k_56 * k_61)
  epsilon = 1 / lambda * (-ks_12) * k0_23 * k_34 * k_45 * k_56 * k_61
  Imax_gluc = 2 * F * C_T * epsilon * Na_o^2 / (beta + Na_o^2)
  Imax_Na = 2 * F * C_T * (phi + epsilon * glucose_o) / (chi + glucose_o)
  Khalf_gluc = (alpha + chi * Na_o^2) / (beta + Na_o^2)
  Khalf_Na_sq = (alpha + beta * glucose_o) / (chi + glucose_o)
  Khalf_Na = sqrt(Khalf_Na_sq)